Level of organisation: Cellular
Component: process gene expression (GO:0010467), object hypoxia-inducible factor 1-alpha (PR:000008555), action increased
Upstream events: modulation, Unknown
Downstream events: Increased, HIF-1 heterodimer

Name: Increased, HIF-1 alpha transcription
Key event 802, AOP-Wiki

Part of:
- Unknown MIE leading to reproductive dysfunction via increased HIF-1alpha transcription (AOP 123, as key event)